DSM502
Type: synthetic organic

Targets:
- Plasmodium falciparum dihydroorotate dehydrogenase (inhibitor, inhibition; pIC50 7.8; plasmodium vivax; PMID 32248693)
- Plasmodium falciparum dihydroorotate dehydrogenase (inhibitor, inhibition; pIC50 7.7; plasmodium falciparum; PMID 32248693)
- Plasmodium falciparum dihydroorotate dehydrogenase [DHODH] (pEC50 7.8; plasmodium falciparum 3d7; SYBR Green I; PMID 32248693)
- Plasmodium falciparum dihydroorotate dehydrogenase (pEC50 7.8; plasmodium falciparum dd2; SYBR Green I; PMID 32248693)